TXNIP (thioredoxin interacting protein)
Homo sapiens, CollecTRI2

Regulator class: candidate transcription cofactor
Content: signed links from curated resources and from text mining of abstracts (ExTRI2); counts in brackets are statements of an increase or a decrease

Activated targets (75):
- CHUK (component of inhibitor of nuclear factor kappa B kinase complex): ExTRI2; PMID 29845284
- LDLR (low density lipoprotein receptor): ExTRI2; PMID 34606256
- NOX4 (NADPH oxidase 4): ExTRI2 (2 up, 1 down); PMID 29884908, 23329835, 31982382
- BAX (BCL2 associated X, apoptosis regulator): ExTRI2 (2 up, 0 down); PMID 34162834, 21510938
- CDKN1B (cyclin dependent kinase inhibitor 1B): ExTRI2 (3 up, 0 down); PMID 32626926, 15930262, 21145821, 18930000
- ACTA2 (actin alpha 2, smooth muscle): ExTRI2; PMID 29884908
- NLRP3 (NLR family pyrin domain containing 3): ExTRI2 (50 up, 8 down); PMID 36232959, 33129097, 28265343, 32492941, 32039564, 32469177, 32892306, 37167014 and 43 more
- SMAD3 (SMAD family member 3): ExTRI2 (2 up, 0 down); PMID 37850269, 29884908
- HSP90AA1 (heat shock protein 90 alpha family class A member 1): ExTRI2 (3 up, 0 down); PMID 36343453
- MAP1LC3B (microtubule associated protein 1 light chain 3 beta): ExTRI2 (2 up, 0 down); PMID 37056006, 32511893
- BECN1 (beclin 1): ExTRI2 (3 up, 0 down); PMID 32511893, 37056006, 28825103
- NFE2L2 (NFE2 like bZIP transcription factor 2): ExTRI2 (2 up, 0 down); PMID 28068647, 36035360
- PRKCD (protein kinase C delta): ExTRI2; PMID 35471587
- IL1B (interleukin 1 beta): ExTRI2 (26 up, 2 down); PMID 32492941, 28265343, 21270263, 21098642, 32039564, 32469177, 37749991, 34433833 and 16 more
- CASP1 (caspase 1): ExTRI2 (10 up, 0 down); PMID 32892306, 35971339, 25138219, 31586460, 28918467, 38133728, 37850269, 35015875 and 2 more
- IVL (involucrin): ExTRI2; PMID 35471587
- MAPK8 (mitogen-activated protein kinase 8): ExTRI2 (5 up, 0 down); PMID 15696199, 36316322, 18270325, 29920218
- CDKN1A (cyclin dependent kinase inhibitor 1A): ExTRI2 (4 up, 0 down); PMID 35394496, 31922218, 34663173, 21145821
- CLEC3B (C-type lectin domain family 3 member B): ExTRI2; PMID 36129988
- LPL (lipoprotein lipase): ExTRI2; PMID 18974273
- MAP3K5 (mitogen-activated protein kinase kinase kinase 5): ExTRI2 (10 up, 1 down); PMID 21510938, 36316322, 26660634, 28963352, 30639567, 16172122, 18270325, 35065241
- CCN2 (cellular communication network factor 2): ExTRI2; PMID 29884908
- CPT1A (carnitine palmitoyltransferase 1A): ExTRI2; PMID 28919076
- MAPK14 (mitogen-activated protein kinase 14): ExTRI2 (6 up, 2 down); PMID 27929088, 15696199, 36316322, 30639567, 20624390, 16172122, 29884908
- STS (steroid sulfatase): ExTRI2; PMID 28918467
- COL4A1 (collagen type IV alpha 1 chain): ExTRI2 (2 up, 0 down); PMID 14531794
- GSDMD (gasdermin D): ExTRI2; PMID 35379773
- BDNF (brain derived neurotrophic factor): ExTRI2; PMID 29510125
- MTOR (mechanistic target of rapamycin kinase): ExTRI2 (4 up, 5 down); PMID 21460850, 30746698, 27497988, 29203232
- SLC2A5 (solute carrier family 2 member 5): ExTRI2; PMID 32927265, 34443333
- KDR (kinase insert domain receptor): ExTRI2 (4 up, 0 down); PMID 33274003, 23718729, 23393387, 21636804, 28661427, 29203232
- IAPP (islet amyloid polypeptide): ExTRI2 (3 up, 0 down); PMID 24627476
- TGFA (transforming growth factor alpha): ExTRI2 (3 up, 0 down); PMID 36343453
- IL12B (interleukin 12B): ExTRI2; PMID 18425727
- EGF (epidermal growth factor): ExTRI2 (3 up, 0 down); PMID 36343453
- KIT (KIT proto-oncogene, receptor tyrosine kinase): ExTRI2; PMID 32259549
- PLCG1 (phospholipase C gamma 1): ExTRI2; PMID 23393387
- IGFBP3 (insulin like growth factor binding protein 3): ExTRI2; PMID 37494660
- TGFB1 (transforming growth factor beta 1): ExTRI2 (4 up, 1 down); PMID 24041652, 17675577, 29884908, 20624390
- G6PC1 (glucose-6-phosphatase catalytic subunit 1): ExTRI2 (4 up, 0 down); PMID 24037087
- VCAM1 (vascular cell adhesion molecule 1): ExTRI2 (4 up, 0 down); PMID 22267843, 15696199
- FN1 (fibronectin 1): ExTRI2 (4 up, 1 down); PMID 21098642, 30142540, 21364670, 20624390
- MMP3 (matrix metallopeptidase 3): ExTRI2; PMID 34681207
- NFKBIA (NFKB inhibitor alpha): ExTRI2; PMID 29845284
- COL1A2 (collagen type I alpha 2 chain): ExTRI2; PMID 16172122
- DDIT4 (DNA damage inducible transcript 4): ExTRI2 (2 up, 0 down); PMID 36119812, 21460850
- CREB1 (cAMP responsive element binding protein 1): ExTRI2; PMID 21098642
- PYCARD (PYD and CARD domain containing): ExTRI2 (2 up, 1 down); PMID 32892306, 29358971, 34790764
- SCAP (SREBF chaperone): ExTRI2 (2 up, 0 down); PMID 34606256
- KISS1 (KiSS-1 metastasis suppressor): ExTRI2; PMID 12543799
- NUP62 (nucleoporin 62): ExTRI2 (2 up, 0 down); PMID 32892310
- CDKN2A (cyclin dependent kinase inhibitor 2A): ExTRI2 (2 up, 0 down); PMID 31922218, 34663173
- MMP9 (matrix metallopeptidase 9): ExTRI2; PMID 34681207
- MPO (myeloperoxidase): ExTRI2 (2 up, 0 down); PMID 30387131
- CXCL8 (C-X-C motif chemokine ligand 8): ExTRI2; PMID 23691179
- MAPT (microtubule associated protein tau): ExTRI2 (2 up, 0 down); PMID 29404777
- GFAP (glial fibrillary acidic protein): ExTRI2 (2 up, 0 down); PMID 28492550, 22474421
- CASP3 (caspase 3): ExTRI2 (7 up, 1 down); PMID 20385228, 32626926, 21510938, 24201577, 37172394, 34162834, 28825103
- DDIT3 (DNA damage inducible transcript 3): ExTRI2 (2 up, 0 down); PMID 37153733
- MMP2 (matrix metallopeptidase 2): ExTRI2; PMID 28323005
- XDH (xanthine dehydrogenase): ExTRI2; PMID 29845284
- UCP2 (uncoupling protein 2): ExTRI2 (2 up, 0 down); PMID 21119640
- BCL2L1 (BCL2 like 1): ExTRI2 (2 up, 0 down); PMID 28323005, 32511893
- PRAP1 (proline rich acidic protein 1): ExTRI2; PMID 28323005
- HSF1 (heat shock transcription factor 1): ExTRI2; PMID 37168572
- ICAM1 (intercellular adhesion molecule 1): ExTRI2 (2 up, 0 down); PMID 22267843, 28323005, 38044289, 35315501
- GRIN2B (glutamate ionotropic receptor NMDA type subunit 2B): ExTRI2; PMID 35819160
- NDUFS3 (NADH:ubiquinone oxidoreductase core subunit S3): ExTRI2; PMID 33347878
- IL18 (interleukin 18): ExTRI2 (3 up, 0 down); PMID 32039564, 31017263
- WDR5 (WD repeat domain 5): ExTRI2; PMID 28033672
- TSLP (thymic stromal lymphopoietin): ExTRI2 (3 up, 0 down); PMID 23595236
- IL2RB (interleukin 2 receptor subunit beta): ExTRI2; PMID 15723808
- SMAD7 (SMAD family member 7): ExTRI2; PMID 37850269
- DCTN6 (dynactin subunit 6): ExTRI2 (2 up, 1 down); PMID 25605021, 29524408, 18930000
- MIR204 (microRNA 204): ExTRI2 (3 up, 1 down); PMID 23975026, 36422510, 5780066, 29101219, 25391656

Repressed targets (76):
- EIF2AK3 (eukaryotic translation initiation factor 2 alpha kinase 3): ExTRI2 (0 up, 3 down); PMID 21771725
- MIR33A (microRNA 33a): ExTRI2; PMID 28919076, 27199118
- FASN (fatty acid synthase): ExTRI2 (2 up, 1 down); PMID 27497988, 18974273
- CDK2 (cyclin dependent kinase 2): ExTRI2 (0 up, 2 down); PMID 21258042
- THRSP (thyroid hormone responsive): ExTRI2; PMID 18974273
- ACOT1 (acyl-CoA thioesterase 1): ExTRI2; PMID 18974273
- TP53 (tumor protein p53): ExTRI2 (1 up, 2 down); PMID 23823478, 16607285, 9624891
- MAP1LC3A (microtubule associated protein 1 light chain 3 alpha): ExTRI2 (1 up, 1 down); PMID 28755477, 34162834, 36802241
- PPARA (peroxisome proliferator activated receptor alpha): ExTRI2 (0 up, 5 down); PMID 27497988, 36060506, 18974273, 16492688, 27762463
- FGF21 (fibroblast growth factor 21): ExTRI2; PMID 18974273
- APEX1 (apurinic/apyrimidinic endodeoxyribonuclease 1): ExTRI2; PMID 35782967
- SREBF2 (sterol regulatory element binding transcription factor 2): ExTRI2 (1 up, 1 down); PMID 27199118
- GLUL (glutamate-ammonia ligase): ExTRI2 (0 up, 3 down); PMID 27131835
- HMOX1 (heme oxygenase 1): ExTRI2 (1 up, 1 down); PMID 29884908, 32215982
- GCK (glucokinase): ExTRI2; PMID 24037087
- ATG4B (autophagy related 4B cysteine peptidase): ExTRI2 (0 up, 2 down); PMID 25916556
- MAPK1 (mitogen-activated protein kinase 1): ExTRI2 (1 up, 2 down); PMID 21771725, 33194655
- IFNG (interferon gamma): ExTRI2 (0 up, 2 down); PMID 33327533
- NOS2 (nitric oxide synthase 2): ExTRI2; PMID 31620121
- NPHS2 (NPHS2 stomatin family member, podocin): ExTRI2; PMID 25138219
- TXN (thioredoxin): ExTRI2 (3 up, 85 down); PMID 11795589, 38148557, 24686462, 18636507, 15537450, 20435060, 24389582, 12810848 and 85 more
- PTGS2 (prostaglandin-endoperoxide synthase 2): ExTRI2 (1 up, 4 down); PMID 21917648, 21364670
- AFP (alpha fetoprotein): ExTRI2; PMID 16607285
- PPARG (peroxisome proliferator activated receptor gamma): ExTRI2 (1 up, 1 down); PMID 31185306, 19764881, 20299477
- NKX6-1 (NK6 homeobox 1): ExTRI2; PMID 32544878
- GLP1R (glucagon like peptide 1 receptor): ExTRI2; PMID 32544878
- MAFA (MAF bZIP transcription factor A): ExTRI2 (1 up, 1 down); PMID 32544878, 23975026
- INS (insulin): ExTRI2 (1 up, 5 down); PMID 23975026, 36060506, 24911120, 35165382, 36070438, 29356688, 35240955
- VEGFA (vascular endothelial growth factor A): ExTRI2 (2 up, 3 down); PMID 20692333, 35800356, 34681207, 24198286, 32172516, 28661427
- CXCR4 (C-X-C motif chemokine receptor 4): ExTRI2; PMID 21771725
- TJP1 (tight junction protein 1): ExTRI2; PMID 30387131
- MAP3K7 (mitogen-activated protein kinase kinase kinase 7): ExTRI2 (0 up, 2 down); PMID 33327533
- IRS1 (insulin receptor substrate 1): ExTRI2; PMID 34855213, 33349852
- TNFRSF11B (TNF receptor superfamily member 11b): ExTRI2; PMID 33393160
- XBP1 (X-box binding protein 1): ExTRI2; PMID 24843047
- ATP13A2 (ATPase cation transporting 13A2): ExTRI2 (0 up, 2 down); PMID 28755477
- ACHE (acetylcholinesterase (Yt blood group)): ExTRI2; PMID 29510125
- FOXO1 (forkhead box O1): ExTRI2 (1 up, 1 down); PMID 18301748, 33011160
- CTNNB1 (catenin beta 1): ExTRI2 (0 up, 2 down); PMID 26615000, 30261287
- PPARGC1A (PPARG coactivator 1 alpha): ExTRI2; PMID 18974273
- KHDRBS1 (KH RNA binding domain containing, signal transduction associated 1): ExTRI2; PMID 28825103
- DES (desmin): ExTRI2; PMID 25138219
- CDK1 (cyclin dependent kinase 1): ExTRI2; PMID 21258042
- SNAI1 (snail family transcriptional repressor 1): ExTRI2; PMID 22768160
- SLC2A1 (solute carrier family 2 member 1): ExTRI2 (1 up, 10 down); PMID 33282728, 29524408, 23453806, 30770875, 26829886, 36890792, 32172516, 26826652 and 3 more
- COPS5 (COP9 signalosome subunit 5): ExTRI2; PMID 15930262
- OCLN (occludin): ExTRI2; PMID 30387131
- CCNA2 (cyclin A2): ExTRI2; PMID 12821938
- PDX1 (pancreatic and duodenal homeobox 1): ExTRI2; PMID 32544878
- BCL2 (BCL2 apoptosis regulator): ExTRI2 (1 up, 2 down); PMID 32215982, 33578393, 21510938
- ANXA3 (annexin A3): ExTRI2 (1 up, 1 down); PMID 34162834, 28825103
- HK2 (hexokinase 2): ExTRI2; PMID 37095099
- PRDX5 (peroxiredoxin 5): ExTRI2; PMID 26147751
- PGD (phosphogluconate dehydrogenase): ExTRI2; PMID 32792504
- TP63 (tumor protein p63): ExTRI2; PMID 35471587
- SREBF1 (sterol regulatory element binding transcription factor 1): ExTRI2 (1 up, 1 down); PMID 27497988, 19764881
- BCL6 (BCL6 transcription repressor): ExTRI2 (0 up, 4 down); PMID 20156484, 24878528
- TFRC (transferrin receptor): ExTRI2; PMID 25600403
- LDHA (lactate dehydrogenase A): ExTRI2; PMID 37095099
- BGLAP (bone gamma-carboxyglutamate protein): ExTRI2; PMID 22450549
- INSIG1 (insulin induced gene 1): ExTRI2; PMID 34606256
- LEP (leptin): ExTRI2; PMID 19764881
- PIN1 (peptidylprolyl cis/trans isomerase, NIMA-interacting 1): ExTRI2; PMID 28325828
- CDH1 (cadherin 1): ExTRI2; PMID 31578830
- PINK1 (PTEN induced kinase 1): ExTRI2; PMID 31939095
- NOS3 (nitric oxide synthase 3): ExTRI2 (1 up, 1 down); PMID 37237975, 21074540
- SNCA (synuclein alpha): ExTRI2 (3 up, 1 down); PMID 28755477
- TNF (tumor necrosis factor): ExTRI2 (1 up, 3 down); PMID 21917648, 33994056, 31620121
- FABP2 (fatty acid binding protein 2): ExTRI2; PMID 18974273
- AKT1 (AKT serine/threonine kinase 1): ExTRI2 (4 up, 5 down); PMID 30168649, 21145821, 35800356, 27497988, 26154105, 29203232, 36346561
- IL6 (interleukin 6): ExTRI2; PMID 31620121
- SLC2A4 (solute carrier family 2 member 4): ExTRI2 (0 up, 2 down); PMID 32431117, 27702549
- RUNX1 (RUNX family transcription factor 1): ExTRI2; PMID 27224916
- SNAI2 (snail family transcriptional repressor 2): ExTRI2; PMID 22768160
- PRKCA (protein kinase C alpha): ExTRI2; PMID 25415304
- HIF1A (hypoxia inducible factor 1 subunit alpha): ExTRI2 (0 up, 3 down); PMID 35800356, 34433833, 31615975

Targets with no sign in the literature, given a positive sign by the database's default rules (19):
- AGRP (agouti related neuropeptide): ExTRI2; PMID 22815502
- BIRC3 (baculoviral IAP repeat containing 3): ExTRI2; PMID 28323005
- BTF3P11 (basic transcription factor 3 pseudogene 11): ExTRI2; PMID 22450549
- CALCA (calcitonin related polypeptide alpha): ExTRI2; PMID 37201737
- CDK4 (cyclin dependent kinase 4): ExTRI2; PMID 21145821
- DNMT1 (DNA methyltransferase 1): ExTRI2; PMID 34162834
- DNMT3A (DNA methyltransferase 3 alpha): ExTRI2; PMID 34162834
- EGR1 (early growth response 1): ExTRI2; PMID 34119876
- ITGB3 (integrin subunit beta 3): ExTRI2; PMID 33846376
- MIR152 (microRNA 152): ExTRI2; PMID 32056038
- MLXIP (MLX interacting protein): ExTRI2; PMID 30103944
- MLXIPL (MLX interacting protein like): ExTRI2; PMID 24628418
- P4HB (prolyl 4-hydroxylase subunit beta): ExTRI2; PMID 35314758
- PDIA2 (protein disulfide isomerase family A member 2): ExTRI2; PMID 24843047
- PRMT1 (protein arginine methyltransferase 1): ExTRI2; PMID 25003952
- SOD1 (superoxide dismutase 1): ExTRI2; PMID 33375816
- SRC (SRC proto-oncogene, non-receptor tyrosine kinase): ExTRI2; PMID 24515523
- TBK1 (TANK binding kinase 1): ExTRI2; PMID 36035360
- TNFSF11 (TNF superfamily member 11): ExTRI2; PMID 22450549
